Possible Homo sapiens genes, matched automatically to the figure's text: PTCH1, SMO, SUFU, GSK3B

Caption: Hedgehog signaling pathway. a In the absence of Hh ligand, PTCH prevents activation of SMO. SMO cannot inhibit protein kinases including PKA, GSK-3β, and CK1. These protein kinases phosphorylate GLI protein in complex with SUFU resulting in cleavage of GLI into a repressed form. The repressed form will translocate to the nucleus inhibiting Hh target gene expression. b Hh ligand binds PTCH1 (transmembrane receptor). Smoothened (SMO) is relieved and inhibits proteolytic cleavage of GLI protein resulting in an active form. The active GLI protein translocates to nucleus and activates transcription factors. Cyclopamine binds to SMO preventing signal transduction to GLIS
Paper: Natural compounds targeting major cell signaling pathways: a novel paradigm for osteosarcoma therapy. Pablo Angulo, et al. J Hematol Oncol. 2017;10:10. PMC5219787, F4
Pathway figure: Hedgehog signaling pathway
